Organism: Limosilactobacillus fermentum (strain NBRC 3956 / LMG 18251) (Lactobacillus fermentum)

Sub-pathway: S-adenosyl-L-methionine from L-methionine
Step 1 of 1: S-adenosylmethionine synthase, gene metK (LAF_1358), UniProt B2GDG2, EC 2.5.1.6
  L-methionine + ATP + H2O = S-adenosyl-L-methionine + phosphate + diphosphate [RHEA:21080]
  Cofactors: Mg(2+), K(+)
  Location: Cytoplasm
  Evidence for the pathway: by sequence model

Pathway: S-adenosyl-L-methionine biosynthesis (amino-acid biosynthesis) in Limosilactobacillus fermentum (strain NBRC 3956 / LMG 18251) (Lactobacillus fermentum).
